Pathway figure: The dissected regulatory network of PRL signaling in the slc12a10.2- and slc12a3-deficient fish, respectively
Paper: Depletion of Tissue-Specific Ion Transporters Causes Differential Expression of PRL Targets in Response to Increased Levels of Endogenous PRL. Tingting Shu, et al. Front Endocrinol (Lausanne). 2018;9:683. PMC6255821, F7
Text mining of the figure suggests these Danio rerio genes: prl, slc12a3, slc9a3.2, atp1a1a.5, slc12a10.2

Caption: The dissected regulatory network of PRL signaling in the slc12a10.2- and slc12a3-deficient fish, respectively. (A,B) The generations of the model with increased endogenous PRL in zebrafish. Either depletion of slc12a10.2 or slc12a3 could result in increased endogenous PRL effectively. (A) Although pituitary prl is upregulated in the slc12a10.2-deficient fish, the responses of PRL downstream targets in pronephric duct to upregulated prl is not observed, as this pathway could only be conditionally activated under the hypo-Na+ stress. The Na+ absorption maintenance by upregulated atp1a1a.5 in the gills/skin of the slc12a10.2-deficient larvae is evidently observed, which probably compensate to maintain the systemic Na+ concentration. However, the PRL downstream targets in the pronephric duct failed to respond to the increased pituitary PRL. (B) The overall responses of Na+ and Cl− absorption both in the gills/skin and reabsorption in the pronephric duct compensate to maintain normal levels of Na+ and Cl− in the slc12a3-deficient fish. The upregulated expressions of the nominated genes are highlighted in red.
